Reaction: ATP + Alanine <-> Diphosphate + Alanyl-AMP (SABIO-RK)

Agrobacterium tumefaciens: Amino acid--[acyl-carrier-protein] ligase (EC 6.2.1.n2), Atu2573 (Q7CWR3). Source: Homologs of aminoacyl-tRNA synthetases acylate carrier proteins and provide a link between ribosomal and nonribosomal peptide synthesis (PMID 20663952).
  - Alanine + ATP => Diphosphate + Alanyl-AMP; recombinant; pH 7.5, 30 °C; Km(Alanine) 0.00024 ± 4e-05 M, kcat/Km(Alanine) 1.02e+04 ± 1900 M^-1 s^-1, concentration(ATP) 0.004 M, kcat 2.3 ± 0.3 s^-1, concentration(Diphosphate) 0.001 M
Bradyrhizobium diazoefficiens: Amino acid--[acyl-carrier-protein] ligase (EC 6.2.1.n2), bll6282 (Q89GR3). Source: Homologs of aminoacyl-tRNA synthetases acylate carrier proteins and provide a link between ribosomal and nonribosomal peptide synthesis (PMID 20663952).
  - Alanine + ATP => Alanyl-AMP + Diphosphate; recombinant; pH 7.5, 30 °C; concentration(Diphosphate) 0.001 M, kcat 0.075 ± 0.03 s^-1, concentration(ATP) 0.004 M, kcat/Km(Alanine) 5.6 ± 0.4 M^-1 s^-1, Km(Alanine) 0.014 ± 0.002 M
Bradyrhizobium diazoefficiens: Amino acid--[acyl-carrier-protein] ligase (EC 6.2.1.n2), bll0957 (Q89VT8). Source: Homologs of aminoacyl-tRNA synthetases acylate carrier proteins and provide a link between ribosomal and nonribosomal peptide synthesis (PMID 20663952).
  - Alanine + ATP => Diphosphate + Alanyl-AMP; recombinant; pH 7.5, 30 °C; Km(Alanine) 0.025 ± 0.004 M, kcat/Km(Alanine) 5.4 ± 0.2 M^-1 s^-1, concentration(Diphosphate) 0.001 M, kcat 0.14 ± 0.02 s^-1, concentration(ATP) 0.004 M
Escherichia coli: proline---tRNA ligase (EC 6.1.1.15).
  - Alanine + ATP => Alanyl-AMP + Diphosphate; rate law Michaelis-Menten; pH 8, 37 °C; Km(Alanine) 0.14 ± 0.065 M, concentration(Alanine) 0.025 to 0.5 M, concentration(unknown compound) 2e-08 M, kcat/Km(Alanine) 12 M^-1 s^-1, concentration(ATP) 0.002 M, kcat 1.7 ± 0.56 s^-1